Relations of Homo sapiens VIRMA in PhosphoSitePlus, through Pathway Commons

VIRMA has its phosphorylation controlled by CDKL5 [PMID 23186163, 34605059].